Onalespib lactate (USAN)
KEGG drug D11766

[Properties]
- Formula: C24H31N3O3. C3H6O3
- Exact mass: 499.2682
- Mol weight: 499.5992

[Efficacy]
- Antineoplastic, Hsp 90 inhibitor

[Targets]
- HSP90

[Pathways of the targets]
- PI3K-Akt signaling pathway (hsa04151)
- Estrogen signaling pathway (hsa04915)

[Classification]
- Target-based classification of drugs > Not elsewhere classified > Signaling molecules > Chaperone and folding catalyst > HSP90

[Comment]
- Chemical structure group: DG03099

[Cross-references]
- CAS: 1019889-35-0
- PubChem: 405226632
